SBML model, repository lialiosd/Insilico_chondro: Virtual chondrocyte - GRN layer (part 1 of 2)

Comprehensive regulatory network of chondrocyte differentiation. The focus is on articular cartilage and osteoarthritis: growth plate network was used as a starting point and was extended to articular cartilage chondrocyte. The full regulatory network is composed of 2 layers: (1) the protein signalling pathways (from growth factors to the transcription factors) and (2) the gene regulatory network (transcription factors regulating the gene that code for the upstream proteins). This version corresponds to the part (2) gene regulatory network.
Lesage 2022 - The virtual chondrocyte: articular chondrocyte regulatory network - GRN layer
This model is described in the article:
An integrated in silico-in vitro approach for identification of therapeutic drug targets for osteoarthritis - preprint
Raphaëlle Lesage, Mauricio N. Ferrao Blanco, Roberto Narcisi, Tim Welting, Gerjo J.V.M. van Osch, Liesbet Geris
bioRxiv 2021.09.27.461207
Abstract:
BACKGROUND:Without the availability of disease-modifying drugs, there is an unmet therapeutic need for osteoarthritic patients. During osteoarthritis, the homeostasis of articular chondrocytes is dysregulated and a phenotypical transition called hypertrophy occurs, leading to cartilage degeneration. Targeting this phenotypic transition has emerged as a potential therapeutic strategy. Chondrocyte phenotype maintenance and switch are controlled by an intricate network of intracellular factors, each influenced by a myriad of feedback mechanisms, making it challenging to intuitively predict treatments outcomes, while in silico modeling can help unravel that complexity. In this study, we aim to develop a virtual articular chondrocyte to guide experiments in order to rationalize the identification of potential drug targets via screening of combination therapies through computational modeling and simulations. RESULTS: We developed a signal transduction network model using knowledge-based and data-driven (machine learning) modelling technologies. The in silico high-throughput screening of (pairwise) perturbations operated with that network model highlighted conditions potentially affecting the hypertrophic switch. A selection of promising combinations were further tested in a murine cell line and primary human chondrocytes, which notably highlighted a previously unreported synergistic effect between the Protein Kinase A and the Fibroblast Growth Factor Receptor 1. CONCLUSION: Here, we provide a virtual articular chondrocyte in the form of a signal transduction interactive knowledge base and of an executable computational model. Our in silico-in vitro strategy opens new routes for developing osteoarthritis targeting therapies by refining the early stages of drug targets discovery.

Compartments: cytosol

Species
- FOXO: symbol S_1; initial 0; levels 0-1. Deletion of Foxo showed that it is involved in expression of Col2a1 and Acan in cartilage FOXO synergize with the TGF-beta pathway to regulate downstream targets Regulation of transcription Forkhead Box O. E.g. Foxo1 MGI:1890077, NCBI Gene: 56458 FOXO expression is dyregulated (reduced) during ageing and osteoarthritis. FOXO is involved in the regulation of several ECM component and the deletion of Foxo resulted in spontenous degradation of articular cartilage.
- Dlx5: symbol S_2; initial 0; levels 0-1. homeobox transcription factor similar to Drosophila distal-less, important role in bone development and healing. NB: Homeobox proteins are transcription factors that direct proper development by regulating specific temporal and spatial patterns of gene expression. Dlx5 is expressed in (pre)hypertrophic chondrocyte and has a transcription activity promoting hypertrophy. Notably it would directly bind and activate Runx2 promotor. distal-less homeobox 5: MGI:101926, NCBI gene:13395
- Ras: symbol S_3; initial 0; levels 0-1; fixed. Ras is a proto-oncogne, part of the GTPases familly. Ras proteins are activated after activation of a transmembranar receptor (mainly EGFR Epidermal Growth Factor receptor for the canonical pathway). Activation of Ras by phosphorylation leads to downstream cascade of Kinase activation (MEK/ERK), which contributes to transduce the signal up to the nucleus. GTPases of the Ras superfamily. the Ras protein and Ras/ERK1/2 axis are involved in many non-canonical biochemical signals
- Sox9: symbol S_4; initial 0; levels 0-1. SRY (sex determining region Y)-box 9 (Sox9) MGI:98371, NCBI gene: 20682 DNA-binding protein. It is one of the major transcription factor involved during chondrocyte differentiation. Deficiencies lead to the skeletal malformation syndrome campomelic dysplasia, frequently with sex reversal The negative feedback loop between Runx2 and Sox9 is crucial for the control of chondroycte stability and hypertophic differenitation, during development and disease
- MMP13: symbol S_5; initial 0; levels 0-1. mmp1, collagenase-3: MGI:1340026, NCBI gene: 17386 MMP13 is a matrix degrading enzyme typically secreted by hypertrophic chondrocytes. It would be one of the major actor of matrix degradation during endochondral ossification but also osteoarthritis MMPs are produced by chondrocyte after pro-inflammatory stimuli
- Grem1: symbol S_6; initial 0; levels 0-1. Gremlin mRNA level correlates with osteoarthritis (strongly decreased) and is regulated by osteoarthritis-associated factors. It is a natural brakes on hypertrophic differentiation in articular cartilage Gremlin1 (Grem1): MGI:1344337, NCBI gene: 23892 Grem1 has a BMP binding kinase activity, it functions has an antagonist to BMP signalling
- Wnt: symbol S_7; initial 0; levels 0-1. WNTs are growth factors that play a vital role in proliferation and hypertrophy of chondrocytes. There are essential for joint health. Wingless-type MMTV integration site family, several types exist; e.g. Wnt3a, MGI:98955, NCBI gene: 22416 Wnt pathway summary: The pathway is initiated bythe binding of WNT ligands to the WNT receptor (frizzled)/co-receptor (lipoprotein receptor-related protein-LRP-5/6) complex, triggering a conformational change in the downstream molecule complex that consist of Dishevelled, adenomatosis polyposis coli (APC), axin, glycogen synthase kinase 3β (GSK3β), β-catenin
- Fgfr3: symbol S_8; initial 0; levels 0-1. FGFR3 and FGFR1 are the major FGF receptor isoforms expressed in human articular cartilage and the modification of a balance between the two might contribute to OA Fgfr3 is expressed in proliferating and prehypertrophic chondrocytes and functions to inhibit postnatal chondrogenesis MGI:95524, NCBI gene:14184 Removal of FGFR3 leads to overgrowth . activating mutations in FGFR3 account for several dysplasias such as achondrodysplasia (dawrfism) FGFR‐3 signaling may have a chondroprotective role during the development of OA and FGFR3 expression is downregulated in articular cartilage from OA pati
- Gli2: symbol S_9; initial 0; levels 0-1. Glioma-associated oncogene family members (Gli1/2/3) act as a transcription factor downtream of hedgehog signalling in skeletal cells MGI:95728 , NCBI gene:14633
- FRZB: symbol S_10; initial 0; levels 0-1. Frizzled-related protein (Frzb) or secreted frizzled-related protein 3 (sFRP3) : MGI:892032, NCBI gene: 20378 Frzb mRNA level negatively correlates with osteoarthritis and is regulated by osteoarthritis-associated factors. Frzb is a natural brake on hypertrophic differentiation in articular cartilage Verapamil (overexpressing sFRP3) protects against cartilage degradation in osteoarthritis by inhibiting Wnt/β-catenin signaling FrzB may have a protective role against cartilage degradation and MMP induction in mouse chondrocytes by attenuating deleterious effects of the activation of the canonica
- B-catenin: symbol S_11; initial 0; levels 0-1; fixed
- Col-X: symbol S_12; initial 0; levels 0-1. Type collagen is one of the main component of extracellular matrix typically secreted by hypertrophic chondrocytes, contributing to cartilage mineralization during osteoarthritis Type X collagen (col10a1): MGI:88445, NCBI gene: 12813
- Alk5: symbol S_13; initial 0; levels 0-1. ALK5 or transforming growth factor, beta receptor I. MGI:98728, NCBI Gene: 21812 Transduces pro-anabolic signals upong TGFbeta ligands binding. The ration ALK5/ALK1 decreases with ageing and osteoarthritis(OA). ALK5 downstream signalling would have a protective role against OA. Loss of ALK5 induces osteoarthritis in mouse The node ALK5 represents the effective heterodimer of type II receptors and the ALK5 type I receptor (Type II receptors are not represented in the model
- Hif-2a: symbol S_14; initial 0; levels 0-1. Hif-2alpha (hypoxic inducible factor alpha) coded by the gene Epas1, MGI:109169 , NCBI gene:13819 Hif-2alpha is induced in cartilage during hypoxia and HIF-2alpha enhanced promoter activities of COL10A1, MMP13 and VEGFA through specific binding to the respective hypoxia-responsive elements Hif2-alpha was associated with knee osteoarthritis in genetic population study, alhtough this association was not supported by various ethnic population study as reported in (M.Nakajima et al.) HIF2α is a catabolic transcription factor with a likely role in the osteoarthritic process. HIF2α can become activa
- CCND1: symbol S_15; initial 0; levels 0-1. MGI:88313, NCBI gene: 12443
- Akt: symbol S_16; initial 0; levels 0-1. Phosphoinositide‐dependent serine/threonine protein kinase Akt, also called protein kinase B (PKB) homozygous Akt1‐deficient (Akt1−/−) mice and Akt2−/− mice show similar phenotypes, including growth retardation Akt1 MGI:87986 NCBI Gene: 11651. Akt1 is the dominant form (among Akt1, Akt2 and Akt3) in skeletal development & in chondrocyte The Pi3K/Akt axis integrates signals from pro-catabolic and pro-anabolic stimuli and regulates seemingly opposite functions
- IkBa: symbol S_17; initial 0; levels 0-1. Nuclear factor of kappa light polypeptide gene enhancer in B cells inhibitor, alpha (I(Kappa)B(alpha) or Nfkbi). MGI:104741, NCBI Gene: 18035 IκBα is a specific inhibitor of Nfkb, it binds and sequestrate Nfkb proteins in the cytosol as well as promote its translocation outside the nucelus thereby preventing its transcriptional activity
- Dsh: symbol S_18; initial 0; levels 0-1; fixed. The Wnt signal leads, through its receptor, to activation of Dishevelled MGI:98297, NCBI gene: 20423
- PPR: symbol S_19; initial 0; levels 0-1. PPR or pth1r, parathyroid hormone 1 receptor. MGI:97801 , NCBI gene19228 PTH/PTHrP receptor (PPR). Membranar receptor expressed by chondroctes and to which PThrP binds. Expression of this receptor will define if a cell is sensitive to PThrP signalling. PPR is expressed in pre-hypertrophic chondrocyte in the GP
- Destruction complex: symbol S_20; initial 0; levels 0-1; fixed. When the wnt pathway is off, the transcriptional coactivator β-catenin is degraded by a multiprotein "destruction complex" that includes the tumor suppressors Axin and adenomatous polyposis coli (APC), the Ser/Thr kinases GSK-3 and CK1, protein phosphatase 2A (PP2A), and the E3-ubiquitin ligase β-TrCP. Complex formed with GSK3beta (MGI:1861437) and other molecules the transcriptional coactivator β-catenin is degraded by a multiprotein "destruction complex" that includes the tumor suppressors Axin and adenomatous polyposis coli (APC), the Ser/Thr kinases GSK-3 and CK1, protein phosphatase 2A (P
- Lef/tcf: symbol S_21; initial 0; levels 0-1. When the Wnt pathway is activated LEF/TCF direclty bind to the Runx2 promotor to activate Runx2 transcription. Tcf7: MGI:98507; ncbi gene: 21414 LEF and TCF7 are transcription factors downstream of Wnt pathway. They regulate the experssion of Wnt targets.
- BMP: symbol S_22; initial 0; levels 0-1. Bone Morphogenic proteins are important factors regulating chondrogenesis and skeletogenesis during normal embryonic development In growth plate BMP2 and 6 are not expressed in proliferative chondrocytes and the level rise till hypetrophy. Overexpression of BMP2 was found in osteoarthritis tissues e.g. Bmp2, MGI:88177; NCBI gene: 12156 The downstream effect of BMP ligands depends on the receptors they bind to. The model only includes a subset of potential downstream effects (noth canonical and non canonical)
- p38: symbol S_23; initial 0; levels 0-1. p28 or mitogen-activated protein kinase 14 (Mapk14) MGI:1346865, NCBI gene: 26416 p38 are mammalian MAPKs activated by the upstream kinases MKK3 and MKK6. p38 phosphorylation is increased during chondrogenisis and inhibition of p38activity blocks chondrogenisis Phosphorylation of p38 is higher in human OA compared to normal tissue and p38inhibitor was investigated as potential OA treatment It may be involved in the control of the Sox9 function during chondrogensis via the BMP‐2/p38 pathway. p38 has important effects on chondroycte maturation and may be o potential target for OA therapies but i
- IGF-IR: symbol S_24; initial 0; levels 0-1. Insulin growth factor receptor (Igf1r): MGI:96433, NCBI gene:16001 Ligand binding leads to the IGF-I receptor phosphorylation, subsequently activating its tyrosine kinase activity.
- Smad Complex: symbol S_25; initial 0; levels 0-1; fixed. Smad-complex denotes a complex formed of R-Smads and Smad4. The resulting complex has a transcriptional activity in the nucleus. It is part of the Bmp canonical pathway but it is also regulated by TGB-beta in articular chondrocytes Smad4: MGI:894293, NCBI gene: 17128
- Alk1: symbol S_26; initial 0; levels 0-1. Upon ligand binding, they tranduces signal via phosphorylation of downstream proteins, such as Smads. They would promote rather pro-catabolic pathways and an increase of ALK1 amount and expression was obserged in ageing population and OA. Activin A receptor, type II-like 1. Acvrl1, MGI:1338946, NCBI Gene: 11482 Receptors of the TGF super familly, they normally function in dimers and may be activated both by TGF-beta of BMPs Upon type I receptor activation (Alk1), intracellular signalling is initiated by C-terminal phosphorylation of receptor-regulated (R)-SMAD proteins. Whereas ALK5 stimulates
- Mef2C: symbol S_27; initial 0; levels 0-1. Myocyte enhancer factor 2C (Mef2c): MGI:99458, NCBI gene:17260 Among the 4 mammal MEF2 genes, MEF2C have been shown to have an important role in bone development MEF2C is expressed in (pre)hypertrophic chondrocyte promote expression, at the transcriptional level, of genes related to hypertrophy such as Col-X MEF2C operates upstream of Runx2 in chondrocyte hypertrophy and that is it directly or indirectly responsible for its expression.
- Fgfr1: symbol S_28; initial 0; levels 0-1. FGFR1 is expressed in hypetrophic chondrocytes and tabecular bone FGFR3 and FGFR1 are the major FGF receptor isoforms expressed in human articular cartilage and the modification of a balance between the two might contribute to OA FGFR1 inhibitors protect against cartilage degradation in a murine model of osteoarthritis fgfr1 (FGF receptor 1) MGI:95522 , NCBI gene:14182 Fgfr1 promotes osteoarthitis in articular cartilage. Loss of Fgfr1 reduces hypertophic differentiation FGF2 pro-anabolic effect on cartilage would be transduced by FGFR1
- Col-II: symbol S_29; initial 0; levels 0-1. Type II collagen (col2a1): MGI:88452, NCBI gene:12824 Type II collagen is one of the major component of extracellular matrix (ECM) surrounding proliferative or stable chondrocytes, it amount to 15–22% of the ECM by wet weight Collagen is present in the shape of fibers in the pericellular and extracellular cartilage matrix. One of the hallmark of osteoarthritis is the replacement of type II collagen by other types, sucha as type X collagen secreted by hypertophic chondrocytes. The so called "Type II" collagen in cartilage is really a type II, IX and XI combo of fibers
- Proteoglycans: symbol S_30; initial 0; levels 0-1. gene: Aggrecan Acan (or Agc1). MGI:99602, NCBI Gene: 11595 Proteoglycans are proteins that have been functionalized by some glycans. Aggrecans are the major type of proteoglycans in the articular cartilage Proteoglycans are among the main constituents of the ECM, secreted by chondrocytes, they provide to cartilage its hydrogel property, which is essential for the load-bearing function of the knee joint. Loss of proteoglycans is one of the hallmark of osteoarthritis They provide to cartilage its load bearing function and biomechanical properties Proteglycans give to articulat cartilage its abil
- ERK1/2: symbol S_31; initial 0; levels 0-1. Mitogen-activated protein kinase ERK2: Mapk1: MGI:1346858, NCBI gene: 26413 Mitogen-activated protein kinase or extracellular signal-regulated kinase. ERK1: Mapk3: MGI:1346859, NCBI gene: 26417 It is a signaling kinase protein transducing signals in the MAPK signalling pathways. It stands at the end of the cascade to phosphorylate and thereby activate various transcription factors.
- ATF2: symbol S_32; initial 0; levels 0-1; fixed. Activating transcription factor 2 (Atf2 or Creb2): MGI:109349 , NCBI gene:11909 ATF2 also called CRE-BP1, CREB2, is a cAMP response element (CRE). It has a transcriptional activity and acts downstream of the TGF-β pathway ATF-2 activation inhibits chondrocyte hypertrophy in mouse articular cartilage The transcriptional responses to the JNK signal transduction pathway is mediated by ATF2
- FGF: symbol S_33; initial 0; levels 0-1. FGF2 was identified as a degenerative mediator (promote catabolism) in Osteoarthritis, although its exact role is controversial Fribroblast Growth factor ligands e.g. fgf18 (shown to bind fgfr3 and promote chondrogenisis). MGI:1277980 , NCBI gene:14172 FGFs 2, 9 and in particular FGF18 together with the receptors FGFR1 and 3 are implicated in growth plate development. Via receptor activation, FGF ligands signal through various transduction pathways such as Ras/Raf/MEK/MAPK, PI3k/Akt, STAT1, Fribroblast Growth factor signalling is essential for skeletal development as was first put in evidence
- PP2A: symbol S_34; initial 0; levels 0-1. It is involved in the regulation of several important regulators of chondrocyte maturation (HDAC4, AKT, ERK1/2, etc..) and also involved in the formation of the destruction complex within the Wnt/beta-catenin pathway Direct messenger of PKA downstream of the PTHrP growth factor. It is a negative regulator of ERK and AKT Protein phosphatase 2 (formerly 2A) (Ppp2ca) MGI:1321159, NCBI gene: 19052
- PKA: symbol S_35; initial 0; levels 0-1; fixed. cAMP/protein kinase A (Prkaca), MGI:97592, NCBI gene: 18747 PKA is a protein kinase and CREB is a prototypical PKA downstream transcription factor transducing PKA signalling in the nucleus. CREB is not represented in the model since it would be linearly downstream of PKA, its nuclear action is directly operated by PKA in the model cAMP dependent protein kinase (PKA) is involed in PTHrP signalling, it tranduces the signal by phosphorylation of the downstream targets
- d-EF1: symbol S_36; initial 0; levels 0-1. This gene encodes a zinc finger transcription factor. It can act as positive or negative transcriptional regulator [delta]-EF1 or Zeb1. MGI:1344313, NCBI gene:: 21417 Zeb1 is expressed in cartiage and is increased in osteoarthritic patients, it may be contribute to chondrocyte hypertophy and OA. d-EF1 (or Zeb1) play a central role in the decrease of collagen II and cartilage matrix production
- HDAC4: symbol S_37; initial 0; levels 0-1; fixed. Overexpression of HDAC4 in proliferating chondrocytes, in vivo, inhibits hypertrophy and differentiation. Histone deacetylase 4: MGI:3036234, NCBI gene:208727 Histone deacetylases (HDACs) modulate cell growth and differentiation by governing chromatin structure and repressing the activity of specific transcription factors. HDAC4 affects transcription fators access to DNA "Acetylation of lysine residues within histone protein tails reduces their affinity for DNA, thereby relaxing the chromatin structure and increasing the accessibility of DNA to transcription factor. [...] Histone deacetylases
- ATF4: symbol S_38; initial 0; levels 0-1; fixed. Activating transcription factor 4 (Atf4). Also known as AP-1 or CREB, MGI:88096, NCBI gene: 11911 ATF4 is a leucine-zipper-containing protein of the cAMP response element-binding protein (CREB) family. Ablation of Atf4 (Atf4−/−) in mice leads to severe skeletal defects, including delayed ossification and low bone mass, short stature and short limbs. Atf4 is expressed in proliferative and prehypertrophic growth plate and articular chondrocytes
- Frizzled-LRP5/6: symbol S_39; initial 0; levels 0-1; fixed. LRP5: MGI:1278315 NCBI Gene: 16973. / LRP6: MGI:1298218 NCBI Gene: 16974. Frizzled-LRP5/6 represents the (frizzled)/co-receptor (lipoprotein receptor-related protein-LRP-5/6) complex The Wnt pathway is activated by binding of WNT to Frizzled family receptors
- IGFI: symbol S_40; initial 0; levels 0-1. Insulin-like Growth Factor 1 (Igf1, IGF-I). MGI:96432, NCBI gene:16000 Insulin-like Growth Factor 1, IGF1 is involved in metabolism regulation and is very important for growth during development. There is a complex and cell stage-specific anabolic action of IGF-I in the growth plate In articular chondrocytes, IGF-I regulates differentiation, maintenance of the differentiated phenotype, and apoptosis via a PI-3 kinase pathway that modulates ERK, p38 kinase, and PKC signaling IGF-I is know is able to promote cartilage matrix production. Even though it was reported ot be overexpressed in osteoart
- Ihh: symbol S_41; initial 0; levels 0-1. Ihh is involved in a major feedback loop with PthrP to regulate chondrocyte differentiation in the growth plate. Ihh stimulates the production of PTHrP and thereby delays chondrocyte hypertrophy. Overall it is major regulator on chondrocyte phenotype MGI:96533, NCBI gene:16147 Hedgehog (Hh) signalling pathway has critical function in bone formation. In particular Indian Hedgehog (Ihh) has an essential function in endochondral ossification IHH-PTHrP would also participate in the maintenance of articular cartilage. Dysregulation of this system might contribute to the pathogenesis of arthritis. I
- Stat1: symbol S_42; initial 0; levels 0-1; fixed. signal transducer and activator of transcription-1 (STAT1) MGI:103063 , NCBI gene:20846 Stat1 is located downstream of FGF pathway and control expression of target genes in the nucleus. FGF control chondrocyte proliferation in part through STAT1 STAT1-p21 signalling mediates the inhibitory effects of FGFR3 on endochondral ossification & in pathological conditions STAT1 has a transcriptional activity in the nucleus in the form of homodimers STAT proteins are activated by phosphorylation thanks to JAK kinases. Intermediary JAK are not represented in the model for reason of simplification. The St
- DKK1: symbol S_43; initial 0; levels 0-1. dickkopf 1 homolog (Dkk1). MGI:1329040, NCBI gene: 13380 DKK1 mRNA level negatively correlates with osteoarthritis and is regulated by osteoarthritis-associated factors. Dkk1 is a natural brake on hypertrophic differentiation in articular cartilage dickkopf 1 homolog (DKK1) is a Wnt antagonist Antagonizes canonical Wnt signaling by inhibiting LRP5/6 interaction with Wnt and by forming a ternary complex with the transmembrane protein KREMEN that promotes internalization of LRP5/6
- Runx2: symbol S_44; initial 0; levels 0-1. MGI:99829, NCBI gene: 12393 Runx2 is a master transcription factor for hypertophy during endochondral ossification and it may play a important role in the development of osteoarthritis too Runt-related transcription factor 2; Transcription factor involved in osteoblastic differentiation and skeletal morphogenesis. Essential for both intramembranous and endochondral ossification. Also called Cbfa1 , PEBP2A or Osf2. Disease association database: OMIM600211 The negative feedback loop between Runx2 and Sox9 is crucial for the control of chondroycte stability and hypertophic differenitation, during